TRMT2B (Homo sapiens): relations recorded in Comparative Toxicogenomics Database

TRMT2B is affected by (-)-epigallocatechin 3-gallate [PMID 22079256]; 2,3,7,8-tetrachlorodibenzodioxine [PMID 22574217]; Lactic Acid [PMID 30851411]; N(alpha)-methyl-L-tryptophan [PMID 31054353]; acrylamide [PMID 32763439]; all-trans-retinoic acid [PMID 33167477]; benzo[a]pyrene [PMID 27901495]; benzo[a]pyrene diol epoxide I [PMID 20018196]; benzo[e]pyrene [PMID 30157460]; butanal [PMID 26079696]; cisplatin [PMID 27392435]; diazinon [PMID 22964155]; doxorubicin [PMID 29803840]; leflunomide [PMID 28988120]; methapyrilene [PMID 30157460]; potassium chromate [PMID 22079256]; sunitinib [PMID 31533062]; urethane [PMID 28818685]; valproic acid [PMID 25979313, 29154799].